KCNMA1
Organism: Homo sapiens

Complexes listed under this subunit:
KCNMA1 x4 [PDB; PDB:8z3s, PDB:8v63, PDB:6v3g, PDB:8gh9, PDB:7yo5, PDB:9jo4, PDB:6nd0, PDB:6v38]
KCNMA1 x4, KCNMB4 x4 [PDB; PDB:9czo, PDB:9d19, PDB:9czj, PDB:6v35, PDB:9czq, PDB:9czh, PDB:6v22, PDB:9d18]
KCNMA1-LRRC26 complex: KCNMA1 x4, LRRC26 x4 [CORUM, PDB; PMID 20613726; PDB:8vav, PDB:7yo4, PDB:7yo1, PDB:7yo3, PDB:7ynz, PDB:7yo0, PDB:8vaz]